Organism: Homo sapiens
Source: DisGeNet, disease

Members (124):
ACHE, ACY1, AHNAK, AKAP13, ALAD, ALDH1A1, ALK, ANXA4, AP5M1, APAF1, APRT, ASB15, BAP1, BCHE, BIRC5, BIRC7, BTG3, CAPG, CARD11, CASP2, CNN2, CPQ, CRABP1, CRADD, CRYAB, CSMD3, CTSB, CTSD, CUL7, DAPK1, DNHD1, EEF2, ELOC, EPAS1, ERBB2, FAAH2, FAM111B, FLCN, FLT1, FMN2, FPGT, GJB1, GRB7, GSTM1, GSTP1, GSTT1, HARS1, HNF1A, HNF1B, HSPA9
HSPB1, HSPD1, IFNA2, IL13, IL4R, IL6, IL6R, KCNMA1, KDM5C, KEAP1, KRT32, KRT7, KRT8, L1CAM, LDHB, LMAN2L, LRP1B, LRRK2, M6PR, MET, MITF, MLLT10, MSGN1, MTOR, MUC4, NAV3, NDRG1, NF2, NLRP12, OGG1, OR4C13, PAK1, PBRM1, PDHB, PDXDC1, PEBP1, PGK1, PIDD1, PIK3CA, PNKD, POMC, PRAME, PRCC, PTEN, PTGS2, PVALB, RELA, RNF139, RPL14, RYR1
SCARB1, SETD2, SFRP2, SHANK1, SLC2A1, SLC49A4, SLC5A3, SOD2, SPTBN4, SYNE2, TAGLN2, TET2, TFE3, TGM2, TNFSF10, TP53, TSC1, UNC5C, VHL, VMO1, YIPF3, ZNF536, ZNF765, ZNF804A

Category: Renal Cell Carcinoma